Data on one enzyme class from the literature (BRENDA)
Reaction: endopeptidase with a preference for cleavage when the P1 position is occupied by Glu-/- and the P1' position is occupied by Gly-/-

Natural substrates and products:
- norovirus polyprotein + H2O -> hydrolyzed norovirus polyprotein; Chiba virus [Someya 2009]
- Southampton viral polyprotein precursor p113 + H2O -> p48 N-terminal + p41 helicase + 22000 Da 3A-like protein + 16000 Da Vpg + 19000 Da 3C-like viral protease + 57000 Da 3D polymerase (cleavage sites are Q399-/-G400, Q762-/-G763, E961-/-G962, E1099-/-A1100 and E1280-/-G1281); Southampton virus [Liu 1999]

Substrates and products:
- four amino acid residues are essential to protease activities: H31, E52, C116, and H131. These amino acids are involved in the formation of a conserved catalytic surface; Sapovirus [Oka 2007]
- four amino acid residues are essential to protease activities: H39, E60, C122, and H137. These amino acids are involved in the formation of a conserved catalytic surface; feline calicivirus [Oka 2007]
- Dabcyl-APAKQLLN-Edans + H2O -> Dabcyl-APAKQ + LLN-Edans; Foot-and-mouth disease virus [Kim 2012]
- Dabcyl-GLRTQSFS-Edans + H2O -> Dabcyl-GLRTQ + SFS-Edans; Hepatovirus A [Kim 2012]
- dabcyl-KTSAVLQSGFRKME-EDANS + H2O -> ?; Human coronavirus 229E [Lee 2009]
- Dabcyl-KTSAVLQSGFRKME-EDANS + H2O -> Dabcyl-KTSAVLQ + SGFRKME-EDANS; Transmissible gastroenteritis virus, Severe acute respiratory syndrome-related coronavirus, Transmissible gastroenteritis virus Purdue [Kim 2012]
- Edans-DFHLQGP-Dabcyl + H2O -> Edans-DFHLQ + GP-Dabcyl; Human calicivirus Hu/NLV/GII/MD145-12/1987/US, Norwalk virus, Norwalk virus GI [Kim 2012, Galasiti Kankanamalage 2019]
- Edans-DFHLQGP-Dabcyl + H2O -> Edans-DFHLQ + GP-Dabcyl (truncated substrate); Norwalk virus [Kim 2012]
- F4 capsid precursor protein + H2O -> ?; feline calicivirus, feline calicivirus F4 [Yokoyama 2017]
- F4 NS6-7 protein + H2O -> ? (strain F4 protein containing protease and RNA-dependent RNA-polymerase region); feline calicivirus, feline calicivirus F4 [Yokoyama 2017]
- FRLEADDG + H2O -> FRLE + ADDG; feline calicivirus, feline calicivirus F4 [Yokoyama 2017]
- Glu-Thr-Thr-Leu-Glu-Gly-Gly-Asp -> Glu-Thr-Thr-Leu-Glu + Gly-Gly-Asp (model of an oligopeptide bound to CVP); Chiba virus [Nakamura 2005]
- His3Cd-GST-protein + H2O -> ?; Chiba virus [Someya 2005]
- Murine norovirus nonstructural polyprotein + H2O -> ? (clevage map); Murine norovirus [Sosnovtsev 2006]
- ORF1 polyprotein + H2O -> nonstructural proteins; Norwalk virus [Asanaka 2006]
- ORF1 polyprotein + H2O -> precursor comprised of both the proteinase and polymerase + mature polymerase; norovirus, norovirus MD145 [Belliot 2005]
- ORF1 polyprotein + H2O -> six nonstructural proteins for replication; Norwalk virus [Zeitler 2006]
- Poly(A)-binding protein + H2O -> ? (cleavage separates the C-terminal domain of the substrate that binds translation factors eIF4B and eRF3 from the N-terminal RNA-binding domain); feline calicivirus [Kuyumcu-Martinez 2004]
- poly(A)-binding protein -> ? (cleavage separates the C-terminal domain of the substrate that binds translation factors eIF4B and eRF3 from the N-terminal RNA-binding domain); Enterovirus C, norovirus, norovirus MD145-12 [Kuyumcu-Martinez 2004]

Activators (+):
- Glu 54 (active role in proteolysis); Norwalk virus [Zeitler 2006]
- IPTG (induction of gene expression); Chiba virus [Someya 2005]

Inhibitors (-):
- efficiency of inhibitors in inhibition of virus replication, quantitative realtime PCR expression analysis, overview; Foot-and-mouth disease virus, Hepatovirus A, Human calicivirus Hu/NLV/GII/MD145-12/1987/US, Norwalk virus, Severe acute respiratory syndrome-related coronavirus, Transmissible gastroenteritis virus [Kim 2012]
- not inhibited by Mg2+, Ca2+, 0.01 mM iodoacetate nor 0.01 mM iodoacetamide; Chiba virus [Someya 2005]
- (2S)-2-([N-[(benzyloxy)carbonyl]-L-leucyl]amino)-1-hydroxy-3-(2-oxopyrrolidin-3-yl)propane-1-sulfonic acid; Foot-and-mouth disease virus, Hepatovirus A, Human calicivirus Hu/NLV/GII/MD145-12/1987/US, Norwalk virus, Severe acute respiratory syndrome-related coronavirus, Transmissible gastroenteritis virus [Kim 2012]
- 1,6-di(propan-2-yl)-N-(4-[[4-(prop-2-en-1-yl)-5-sulfanylidene-4,5-dihydro-1H-1,2,4-triazol-3-yl]methyl]-1,3-thiazol-2-yl)-1H-pyrazolo[3,4-b]pyridine-4-carboxamide (compound is predicted to bind to feline calicivirus proteases in a mode similar to that of the authentic substrate, and has the ability to inhibit viral protease activity in vitro and in the cells, and to suppress viral replication in FCV-infected cells. The authentic substrate and anti-FCV compound share a highly conserved binding site); feline calicivirus [Yokoyama 2017]
- 2-mercaptoethanol (20% inhibited by 0.01 mM, 40% inhibited by 5 mM); Chiba virus [Someya 2005]
- 4-(2-aminoethyl)-benzene-sulfonyl fluoride (irreversible inhibition, soluble stable nontoxic alternative to phenylmethylsulfonyl fluoride); Norwalk virus [Zeitler 2006]
- benzyl ((3S,6S,9S,Z)-6-(cyclohexylmethyl)-9-formyl-4,7,12-trioxo-11H-5,8,13-triaza-1(4,1)-triazolacyclohexadecaphane-3-yl)carbamate; Norwalk virus [Galasiti Kankanamalage 2019]
- benzyl ((3S,6S,9S,Z)-9-formyl-6-isobutyl-4,7,12-trioxo-11H-5,8,13-triaza-1(4,1)-triazolacyclohexadecaphane-3-yl)carbamate; Norwalk virus [Galasiti Kankanamalage 2019]
- benzyl ((8S,11S,14S,Z)-11-(cyclohexylmethyl)-8-formyl-5,10,13-trioxo-11H-4,9,12-triaza-1(1,4)-triazolacyclopentadecaphane-14-yl)carbamate; Norwalk virus [Galasiti Kankanamalage 2019]
- benzyl [(2S)-1-[[(2S)-3-methyl-1-oxo-1-([(2S)-1-oxo-3-[(1S)-2-oxocyclopentyl]propan-2-yl]amino)butan-2-yl]amino]-3-(naphthalen-1-yl)-1-oxopropan-2-yl]carbamate (tripeptidyl compound, potent antiviral activities against both feline coronavirus strain WSU-79-1146 and feline calicivirus strain Urbana. Treatment of coronavirus-infected mice with the compound at 100 mg/kg results in a significant reduction in liver virus titers); feline calicivirus, feline coronavirus [Kim 2015]
- Hg2+ (5 mM completely inhibits); Chiba virus [Someya 2005]
- K+ (inhibited by 100 mM); Chiba virus [Someya 2005]
- L-Leu-Gly-Gly; Chiba virus [Someya 2009]
- methyl methanethiosulfonate (almost complete inhibition); Chiba virus [Someya 2005]
- N-ethylmaleimide (almost complete inhibition); Chiba virus [Someya 2005]
- N-Phenylmaleimide (almost complete inhibition); Chiba virus [Someya 2005]
- N2-[(benzyloxy)carbonyl]-N-[(2S)-1-hydroxy-3-[(3S)-2-oxopyrrolidin-3-yl]-1-(sulfinooxy)propan-2-yl]-L-valinamide (dipeptidyl compound, statistically significant reduction in the viral load in the liver of virus-infected mice is consistently observed); feline calicivirus, feline coronavirus [Kim 2015]
- N2-[(benzyloxy)carbonyl]-N-[(2S)-1-oxo-3-(2-oxopyrrolidin-3-yl)propan-2-yl]-L-leucinamide; Foot-and-mouth disease virus, Hepatovirus A, Human calicivirus Hu/NLV/GII/MD145-12/1987/US, Norwalk virus, Severe acute respiratory syndrome-related coronavirus, Transmissible gastroenteritis virus [Kim 2012]
- N2-[(benzyloxy)carbonyl]-N-[(2S)-3,4-dioxo-1-(2-oxopyrrolidin-3-yl)-4-(propan-2-ylamino)butan-2-yl]-L-leucinamide; Foot-and-mouth disease virus, Hepatovirus A, Human calicivirus Hu/NLV/GII/MD145-12/1987/US, Norwalk virus, Severe acute respiratory syndrome-related coronavirus, Transmissible gastroenteritis virus [Kim 2012]
- Na+ (83% inhibited by 100 mM); Chiba virus [Someya 2005]
- p-chloromercuribenzenesulfonate (27% inhibited by 0.01 mM); Chiba virus [Someya 2005]
- p-chloromercuribenzoic acid (82% inhibited by 0.01 mM); Chiba virus [Someya 2005]
- phenyl methylsulfonylfluoride (20% inhibition by 0.01 mM); Chiba virus [Someya 2005]
- phenylmethylsulfonyl fluoride; Norwalk virus [Zeitler 2006]
- rupintrivir; Foot-and-mouth disease virus, Hepatovirus A, Human calicivirus Hu/NLV/GII/MD145-12/1987/US, Norwalk virus, Severe acute respiratory syndrome-related coronavirus, Transmissible gastroenteritis virus [Kim 2012]
- TG-0203770; Human coronavirus 229E [Lee 2009]
- TG-0204998; Human coronavirus 229E [Lee 2009]
- TG-0205221; Human coronavirus 229E [Lee 2009]
- TG-0205486; Human coronavirus 229E [Lee 2009]
- zinc N-ethyl-N-phenyldithiocarbamate; Human coronavirus 229E [Lee 2009]
- Zn2+ (5 mM completely inhibits); Chiba virus [Someya 2005]

IC50:
- 0.00049 mM for (2S)-2-([N-[(benzyloxy)carbonyl]-L-leucyl]amino)-1-hydroxy-3-(2-oxopyrrolidin-3-yl)propane-1-sulfonic acid (pH 8.0, 37°C, recombinant enzyme); Norwalk virus [Kim 2012]
- 0.00055 mM for N2-[(benzyloxy)carbonyl]-N-[(2S)-3,4-dioxo-1-(2-oxopyrrolidin-3-yl)-4-(propan-2-ylamino)butan-2-yl]-L-leucinamide (pH 8.0, 37°C, recombinant enzyme); Foot-and-mouth disease virus [Kim 2012]
- 0.00061 mM for N2-[(benzyloxy)carbonyl]-N-[(2S)-1-oxo-3-(2-oxopyrrolidin-3-yl)propan-2-yl]-L-leucinamide (pH 8.0, 37°C, recombinant enzyme); Foot-and-mouth disease virus [Kim 2012]
- 0.00064 mM for N2-[(benzyloxy)carbonyl]-N-[(2S)-1-oxo-3-(2-oxopyrrolidin-3-yl)propan-2-yl]-L-leucinamide (pH 8.0, 37°C, recombinant enzyme); Norwalk virus [Kim 2012]
- 0.0007 mM for rupintrivir (pH 8.0, 37°C, recombinant enzyme); Human calicivirus Hu/NLV/GII/MD145-12/1987/US [Kim 2012]
- 0.00082 mM for (2S)-2-([N-[(benzyloxy)carbonyl]-L-leucyl]amino)-1-hydroxy-3-(2-oxopyrrolidin-3-yl)propane-1-sulfonic acid (pH 6.0, 37°C, recombinant enzyme); Transmissible gastroenteritis virus [Kim 2012]
- 0.00083 mM for rupintrivir (pH 8.0, 37°C, recombinant enzyme); Norwalk virus [Kim 2012]
- 0.00096 mM for (2S)-2-([N-[(benzyloxy)carbonyl]-L-leucyl]amino)-1-hydroxy-3-(2-oxopyrrolidin-3-yl)propane-1-sulfonic acid (pH 8.0, 37°C, recombinant enzyme); Human calicivirus Hu/NLV/GII/MD145-12/1987/US [Kim 2012]
- 0.00099 mM for N2-[(benzyloxy)carbonyl]-N-[(2S)-1-oxo-3-(2-oxopyrrolidin-3-yl)propan-2-yl]-L-leucinamide (pH 6.0, 37°C, recombinant enzyme); Transmissible gastroenteritis virus [Kim 2012]
- 0.00116 mM for (2S)-2-([N-[(benzyloxy)carbonyl]-L-leucyl]amino)-1-hydroxy-3-(2-oxopyrrolidin-3-yl)propane-1-sulfonic acid (pH 8.0, 37°C, recombinant enzyme); Foot-and-mouth disease virus [Kim 2012]
- 0.00118 mM for N2-[(benzyloxy)carbonyl]-N-[(2S)-1-oxo-3-(2-oxopyrrolidin-3-yl)propan-2-yl]-L-leucinamide (pH 8.0, 37°C, recombinant enzyme); Human calicivirus Hu/NLV/GII/MD145-12/1987/US [Kim 2012]
- 0.00155 mM for N2-[(benzyloxy)carbonyl]-N-[(2S)-3,4-dioxo-1-(2-oxopyrrolidin-3-yl)-4-(propan-2-ylamino)butan-2-yl]-L-leucinamide (pH 6.0, 37°C, recombinant enzyme); Transmissible gastroenteritis virus [Kim 2012]
- 0.0016 mM for benzyl ((3S,6S,9S,Z)-6-(cyclohexylmethyl)-9-formyl-4,7,12-trioxo-11H-5,8,13-triaza-1(4,1)-triazolacyclohexadecaphane-3-yl)carbamate (pH 8.0, 37°C); Norwalk virus [Galasiti Kankanamalage 2019]
- 0.0024 mM for benzyl ((3S,6S,9S,Z)-9-formyl-6-isobutyl-4,7,12-trioxo-11H-5,8,13-triaza-1(4,1)-triazolacyclohexadecaphane-3-yl)carbamate (pH 8.0, 37°C); Norwalk virus [Galasiti Kankanamalage 2019]
- 0.00287 mM for N2-[(benzyloxy)carbonyl]-N-[(2S)-3,4-dioxo-1-(2-oxopyrrolidin-3-yl)-4-(propan-2-ylamino)butan-2-yl]-L-leucinamide (pH 8.0, 37°C, recombinant enzyme); Norwalk virus [Kim 2012]
- 0.0029 mM for benzyl ((8S,11S,14S,Z)-11-(cyclohexylmethyl)-8-formyl-5,10,13-trioxo-11H-4,9,12-triaza-1(1,4)-triazolacyclopentadecaphane-14-yl)carbamate (pH 8.0, 37°C); Norwalk virus [Galasiti Kankanamalage 2019]
- 0.00348 mM for N2-[(benzyloxy)carbonyl]-N-[(2S)-1-oxo-3-(2-oxopyrrolidin-3-yl)propan-2-yl]-L-leucinamide (pH 6.0, 37°C, recombinant enzyme); Severe acute respiratory syndrome-related coronavirus [Kim 2012]
- 0.00402 mM for N2-[(benzyloxy)carbonyl]-N-[(2S)-3,4-dioxo-1-(2-oxopyrrolidin-3-yl)-4-(propan-2-ylamino)butan-2-yl]-L-leucinamide (pH 8.0, 37°C, recombinant enzyme); Human calicivirus Hu/NLV/GII/MD145-12/1987/US [Kim 2012]
- 0.00421 mM for rupintrivir (pH 8.0, 37°C, recombinant enzyme); Foot-and-mouth disease virus [Kim 2012]
- 0.00435 mM for (2S)-2-([N-[(benzyloxy)carbonyl]-L-leucyl]amino)-1-hydroxy-3-(2-oxopyrrolidin-3-yl)propane-1-sulfonic acid (pH 6.0, 37°C, recombinant enzyme); Severe acute respiratory syndrome-related coronavirus [Kim 2012]
- 0.00466 mM for N2-[(benzyloxy)carbonyl]-N-[(2S)-3,4-dioxo-1-(2-oxopyrrolidin-3-yl)-4-(propan-2-ylamino)butan-2-yl]-L-leucinamide (pH 6.0, 37°C, recombinant enzyme); Severe acute respiratory syndrome-related coronavirus [Kim 2012]
- 0.0426 mM for N2-[(benzyloxy)carbonyl]-N-[(2S)-3,4-dioxo-1-(2-oxopyrrolidin-3-yl)-4-(propan-2-ylamino)butan-2-yl]-L-leucinamide (pH 8.0, 37°C, recombinant enzyme); Hepatovirus A [Kim 2012]
- 0.05 mM for (2S)-2-([N-[(benzyloxy)carbonyl]-L-leucyl]amino)-1-hydroxy-3-(2-oxopyrrolidin-3-yl)propane-1-sulfonic acid (above, pH 8.0, 37°C, recombinant enzyme); Hepatovirus A [Kim 2012]
- 0.05 mM for N2-[(benzyloxy)carbonyl]-N-[(2S)-1-oxo-3-(2-oxopyrrolidin-3-yl)propan-2-yl]-L-leucinamide (above, pH 8.0, 37°C, recombinant enzyme); Hepatovirus A [Kim 2012]
- 0.05 mM for rupintrivir (above, pH 6.0, 37°C, recombinant enzyme); Transmissible gastroenteritis virus, Severe acute respiratory syndrome-related coronavirus [Kim 2012]
- 0.05 mM for rupintrivir (above, pH 8.0, 37°C, recombinant enzyme); Hepatovirus A [Kim 2012]

Function:
- acidic amino acid (Glu or Asp), as well as the His and Cys in the putative catalytic triad, cannot be replaced by Ala for normal processing activity of the ORF1 polyprotein in vitro. Similarly, normal activity is not retained if the nucleophile Cys is replaced with Ser; Rabbit hemorrhagic disease virus, Norwalk virus, feline calicivirus, Sapporo virus [Oka 2011]
- drug target (the enzyme is an attractive target for the discovery of norovirus therapeutics and prophylactics. In order to gain insight and understanding into the interaction of macrocyclic inhibitors with the enzyme, as well as probe the effect of ring size on pharmacological activity and cellular permeability, additional macrocyclic inhibitors are synthesized and high resolution cocrystal structures determined. The macrocyclic scaffold may hamper optimal binding to the active site by impeding concerted cross-talk between the S2 and S4 subsites); Norwalk virus [Galasiti Kankanamalage 2019]
- physiological function (noroviruses have a single-stranded, positive sense 7 to 8 kb RNA genome which encodes a polyprotein precursor that is processed by a virus-encoded 3C-like cysteine protease (NV 3CLpro) to generate at least six mature nonstructural proteins. Processing of the polyprotein is essential for virus replication); Norwalk virus [Galasiti Kankanamalage 2019]
- physiological function (the Calicivirus proteases cleaves the viral precursor polyprotein encoded by open reading frame1 into multiple intermediate and mature proteins. The Calicivirus protease is a Cys protease with catalytic Cys104, and the His27-Asp44-Cys104 catalytic triad formation is important for protease activity. The substrate recognition mechanism may be different between Caliciviridae, i.e. the Rabbit hemorrhagic disease virus and Sapporo virus proteases and the Norwalk virus and Feline calicivirus proteases. RHDV protease critically needs the acidic residue during catalysis); Rabbit hemorrhagic disease virus [Oka 2011]
- physiological function (the Calicivirus proteases cleaves the viral precursor polyprotein encoded by open reading frame1 into multiple intermediate and mature proteins. The Calicivirus protease is a Cys protease with catalytic Cys116, and the His31-Glu52-Cys116 catalytic triad formation is important for protease activity. The substrate recognition mechanism may be different between Caliciviridae, i.e. the Rabbit hemorrhagic disease virus and Sapporo virus proteases and the Norwalk virus and Feline calicivirus proteases. SaV protease critically needs the acidic residue during catalysis); Sapporo virus [Oka 2011]
- physiological function (the Calicivirus proteases cleaves the viral precursor polyprotein encoded by open reading frame1 into multiple intermediate and mature proteins. The Calicivirus protease is a Cys protease with catalytic Cys122, and the His39-Glu60-Cys122 catalytic triad formation is important for protease activity. The substrate recognition mechanism may be different between Caliciviridae, i.e. the Rabbit hemorrhagic disease virus and Sapporo virus proteases and the Norwalk virus and Feline calicivirus proteases. Proteolytic cleavage occurs at several cleavage sites in the ORF1 polyprotein without a functional acid residue in the FCV protease); feline calicivirus [Oka 2011]
- physiological function (the Calicivirus proteases cleaves the viral precursor polyprotein encoded by open reading frame1 into multiple intermediate and mature proteins. The Calicivirus protease is a Cys protease with catalytic Cys139, and the His30-Glu54-Cys139 catalytic triad formation is important for protease activity. The substrate recognition mechanism may be different between Caliciviridae, i.e. the Rabbit hemorrhagic disease virus and Sapporo virus proteases and the Norwalk virus and Feline calicivirus proteases. Proteolytic cleavage occurs at several cleavage sites in the ORF1 polyprotein without a functional acid residue in the NoV protease); Norwalk virus [Oka 2011]
- physiological function (the enzyme is required for viral polyprotein processing); Human coronavirus 229E [Lee 2009]
- physiological function (the feline calicivirus strain 2280 proteinase-polymerase protein can suppress luciferase reporter gene expression driven by endogenous and exogenous promoters. The N-terminal 263 amino acids of proteinase-polymerase (PPN-263) determine its shut-off activity upon the expression of truncated proteins. The same domain of the feline calicivirus strain F9 proteionase-polymeraseprotein fails to inhibit gene expression. Residues Val27, Ala96 and Ala98 are key sites for the inhibition of host gene expression by strain 2280 PPN-263, and PPN-263 exhibits the ability to shut off host gene expression as long as it contains any two of the three amino acids); feline calicivirus [Wu 2016]

Variants:
- acidic amino acid (Glu or Asp), as well as the His and Cys in the putative catalytic triad, cannot be replaced by Ala for normal processing activity of the ORF1 polyprotein in vitro. Similarly, normal activity is not retained if the nucleophile Cys is replaced with Ser; Rabbit hemorrhagic disease virus, Norwalk virus, feline calicivirus, Sapporo virus [Oka 2011]
- C104S (site-directed mutagenesis, the mutant is affected in its catalytic activity of proteolytic processing); Rabbit hemorrhagic disease virus [Oka 2011]
- C116S (site-directed mutagenesis, the mutant is affected in its catalytic activity of proteolytic processing); Sapporo virus [Oka 2011]
- C122S (site-directed mutagenesis, the mutant is affected in its catalytic activity of proteolytic processing); feline calicivirus [Oka 2011]
- C139A (cysteine residue responsible for hydrolysis); Chiba virus [Someya 2005]
- C139S (site-directed mutagenesis, the mutant is affected in its catalytic activity of proteolytic processing); Norwalk virus [Oka 2011]
- E54A (Glu at the active centre); Norwalk virus [Zeitler 2006]
- E54L (the E54L mutant protease is a substrate-specificity mutant and requires large hydrophobic amino acid residues at both P4 and P2 positions of the substrate, it cleaves the sequence 133LSFE/AP between the 3B and 3C regions of norovirus polyprotein, but does not cleaves the sequence 198ATSE/GK between the 3A and 3B); Chiba virus [Someya 2009]

Subunits:
- dimer (size exclusion chromatography results); Norwalk virus [Zeitler 2006]
- homodimer (x-ray crystallography); Human coronavirus 229E [Lee 2009]

Molecular weight:
- 19000 Da (calculation from nucleotide sequence); Southampton virus [Liu 1999]
- 20600 Da (calculated from ProHis protein); Chiba virus [Someya 2005]

pH optimum:
- 6 (assay at); Transmissible gastroenteritis virus, Severe acute respiratory syndrome-related coronavirus [Kim 2012]
- 7 (assay at); Hepatovirus A [Kim 2012]
- 8 (assay at); Foot-and-mouth disease virus, Norwalk virus, Human calicivirus Hu/NLV/GII/MD145-12/1987/US [Kim 2012]
- 8.62 (100% enzyme activity); Chiba virus [Someya 2005]

pH range:
- 7.22-9.08; Chiba virus [Someya 2005]

Temperature optimum:
- 37 °C (80% enzyme activity); Chiba virus [Someya 2005]
- 37 °C (assay at); Foot-and-mouth disease virus, Transmissible gastroenteritis virus, Hepatovirus A, Severe acute respiratory syndrome-related coronavirus, Norwalk virus, Human calicivirus Hu/NLV/GII/MD145-12/1987/US [Kim 2012]

Temperature range:
- 4-48 °C; Chiba virus [Someya 2005]

Crystal structure:
- by hanging drop vapor diffusion or sitting drop vapor diffusion at room temperature, to 1.5 and 2.2 A resolution; Norwalk virus [Zeitler 2006]
- hanging drop vapor diffusion grown at 20°C, at 2.8 A resolution; Chiba virus [Nakamura 2005]
- molecular model of the protease bound with octapeptide FRLEADDG containing a cleavage site of the capsid precursor protein; feline calicivirus [Yokoyama 2017]
- purified recombinant enzyme bound to inhibitor GC376, X-ray diffraction structure determination and analysis at 2.25 A resolution, molecular replacement; Transmissible gastroenteritis virus [Kim 2012]
- purified recombinant enzyme free and bound to inhibitor (2S)-2-([N-[(benzyloxy)carbonyl]-L-leucyl]amino)-1-hydroxy-3-(2-oxopyrrolidin-3-yl)propane-1-sulfonic acid, X-ray diffraction structure determination and analysis at 1.50 and 1.65 A resolution, respectively, molecular replacement; Norwalk virus [Kim 2012]
- sitting drop vapor diffusion method, using 18% (w/v) PEG 6000, 10% (v/v) DMSO, 14% methyl-2,4-pentanediol, and 0.12 M Tris-HCl, pH 8.5; Human coronavirus 229E [Lee 2009]
- sitting drop vapor diffusion plates at 20°C, 2.25 A resolution structure of Norovirus 3CL protease in complex with a triazole-based macrocyclic inhibitor; Norwalk virus [Galasiti Kankanamalage 2019]

Cloning:
- cloned into pET41 Ek/LIC and pET46 Ek/LIC and expressed in Escherichia coli BL21 (DE3); Norwalk virus [Zeitler 2006]
- expressed in Escherichia coli BL21 cells; Human coronavirus 229E [Lee 2009]
- expressed in Escherichia coli BL21-CodonPlus(DE3)-RIPL cells; Chiba virus [Someya 2009]
- expression in Escherichia coli; Southampton virus [Liu 1996, Liu 1999]
- expression in Escherichia coli BL21 (DE3); feline calicivirus, Chiba virus [Kuyumcu-Martinez 2004, Nakamura 2005, Someya 2005]
- expression in HEK293 cells; Norwalk virus [Asanaka 2006]
- expression in HeLa cells; norovirus [Kuyumcu-Martinez 2004]

Purification:
- by nickel affinity chromatography or size exclusion chromatography; Norwalk virus [Zeitler 2006]
- GSTrap FF column chromatography; Chiba virus [Someya 2009]
- Ni-NTA column chromatography and HiTrap 26/10 QFF column chroamtography; Human coronavirus 229E [Lee 2009]
- purified over chitin beads and by gel filtration; Chiba virus [Nakamura 2005]

Application:
- drug development (the conserved key site of the enzyme may serve as attractive target for the design of broad-spectrum antivirals for multiple viruses in the supercluster); Foot-and-mouth disease virus, Transmissible gastroenteritis virus, Hepatovirus A, Severe acute respiratory syndrome-related coronavirus, Norwalk virus, Human calicivirus Hu/NLV/GII/MD145-12/1987/US [Kim 2012]
- medicine (Norwalk virus is the major cause of acute, epidemic, viral gastroenteritis); Norwalk virus [Zeitler 2006]
- medicine (calicivirus 3CLpro mediates the cleavage of poly(A)-binding protein as part of its strategy to inhibit cellular translation); norovirus [Kuyumcu-Martinez 2004]
- medicine (establishment of a mammalian cell-based system for analysis of human norovirus replication and, thus makes it feasible to investigate antiviral agents in mammalian cells); Norwalk virus [Asanaka 2006]
- medicine (nonbacterial acute gastroenteritis and other diseases associated with viruses expressing 3Cpro, knowledge of the structure and previous mutagenesis study allows to correlate proteolysis and structure); Chiba virus [Nakamura 2005]
- medicine (norovirus precursor comprised of both the proteinase and polymerase (released from 3C-like proteinase) is a bifunctional enzyme during virus replication, which might be useful in the development of antiviral drugs of the noroviruses associated with acute gastroenteritis); norovirus [Belliot 2005]
- medicine (poliovirus 3Cpro mediates the cleavage of poly(A)-binding protein as part of its strategy to inhibit cellular translation); Enterovirus C [Kuyumcu-Martinez 2004]

Enzyme: EC 3.4.22.66: calicivirin.
Class: Hydrolases > Acting on peptide bonds (peptidases) > Cysteine endopeptidases
Synonyms: 3C protease, 3C-like protease, 3C-like proteinase, 3C-like viral protease, 3CL Pro, 3cLpro, 3CP, 3Cpro, C37.001, calicivirus protease, CVP, FCV 3CLpro, NoV 3CLpro, NV protease, NVPro, Pro, PV 3Cpro, Southampton virus 3C-like protease, viral cysteine protease, virus-encoded 3C-like proteinase
Protein:
- Southampton virus, Enterovirus C, norovirus, norovirus MD145-12, Chiba virus, norovirus MD145, Norwalk virus, Murine norovirus, feline calicivirus, Sapovirus, Human coronavirus 229E, feline calicivirus F4, feline calicivirus Urbana, feline coronavirus, feline coronavirus FIPV WSU-79/1146, feline calicivirus 2280 [Liu 1996, Liu 1999, Kuyumcu-Martinez 2004, Nakamura 2005, Belliot 2005, Asanaka 2006, Someya 2005, Sosnovtsev 2006, Oka 2007, Lee 2009, Someya 2009, Yokoyama 2017, Kim 2015, Wu 2016]
- FCV; feline calicivirus [Oka 2011]
- FMDV; Foot-and-mouth disease virus [Kim 2012]
- HAV; Hepatovirus A [Kim 2012]
- NoV; Norwalk virus [Oka 2011]
- Noro virus strain MD145; Human calicivirus Hu/NLV/GII/MD145-12/1987/US [Kim 2012]
- RHDV; Rabbit hemorrhagic disease virus [Oka 2011]
- SARS-CoV; Severe acute respiratory syndrome-related coronavirus [Kim 2012]
- SaV; Sapporo virus [Oka 2011]
- 1a (P0C6V2) (TGEV); Transmissible gastroenteritis virus, Transmissible gastroenteritis virus Purdue [Kim 2012]
- ORF1 (P27409) (ORF1 (P27409): genome polyprotein); feline calicivirus [Wu 2016]
- ORF1 (P27409) (genome polyprotein); feline calicivirus F9 [Wu 2016]
- ORF1 (Q04544) (serotype 3); Southampton virus [Lambden 1993, Lambden 1995]
- ORF1 (Q66914); feline calicivirus [Kuyumcu-Martinez 2004]
- ORF1 (Q83883); Norwalk virus, Norwalk virus GI [Zeitler 2006, Kim 2012, Galasiti Kankanamalage 2019]
Names used:
- 3C protease; Foot-and-mouth disease virus, Hepatovirus A, Severe acute respiratory syndrome-related coronavirus, Human calicivirus Hu/NLV/GII/MD145-12/1987/US [Kim 2012]
- 3C-like cysteine protease; Norwalk virus [Galasiti Kankanamalage 2019]
- 3C-like protease; Chiba virus, norovirus, Human coronavirus 229E, Foot-and-mouth disease virus, Transmissible gastroenteritis virus, Hepatovirus A, Severe acute respiratory syndrome-related coronavirus, Norwalk virus, Human calicivirus Hu/NLV/GII/MD145-12/1987/US [Nakamura 2005, Belliot 2005, Someya 2005, Lee 2009, Someya 2009, Kim 2012]
- 3C-like proteinase; norovirus, feline calicivirus [Kuyumcu-Martinez 2004]
- 3CL Pro; Murine norovirus [Sosnovtsev 2006]
- 3cLpro; Human coronavirus 229E, Foot-and-mouth disease virus, Transmissible gastroenteritis virus, Hepatovirus A, Severe acute respiratory syndrome-related coronavirus, Norwalk virus, Human calicivirus Hu/NLV/GII/MD145-12/1987/US [Lee 2009, Kim 2012]
- 3CP; Chiba virus [Someya 2009]
- 3Cpro; Foot-and-mouth disease virus, Hepatovirus A, Severe acute respiratory syndrome-related coronavirus, Human calicivirus Hu/NLV/GII/MD145-12/1987/US [Kim 2012]
- calicivirus protease; Rabbit hemorrhagic disease virus, Norwalk virus, feline calicivirus, Sapporo virus [Oka 2011]
- CVP; Chiba virus [Nakamura 2005]
- FCV 3CLpro; feline calicivirus [Kuyumcu-Martinez 2004]
- NoV 3CLpro; norovirus [Kuyumcu-Martinez 2004]
- NV 3CLpro; Norwalk virus [Galasiti Kankanamalage 2019]
- NV protease; Norwalk virus [Zeitler 2006]
- NVPro; Norwalk virus [Zeitler 2006]
- Pro; Norwalk virus [Asanaka 2006]
- PV 3Cpro; Enterovirus C [Kuyumcu-Martinez 2004]
- viral cysteine protease; Norwalk virus [Zeitler 2006]
- virus-encoded 3C-like proteinase; Murine norovirus [Sosnovtsev 2006]

References:
[Lambden 1993] Lambden, P.R.; Caul, E.O.; Ashley, C.R.; Clarke, I.N. Sequence and genome organization of a human small round-structured (Norwalk-like) virus (1993), Science, 259, 516-519.
[Lambden 1995] Lambden, P.R.; Liu, B.; Clarke, I.N. A conserved sequence motif at the 5' terminus of the Southampton virus genome is characteristic of the Caliciviridae (1995), Virus Genes, 10, 149-152.
[Liu 1996] Liu, B.; Clarke, I.N.; Lambden, P.R. Polyprotein processing in Southampton virus: identification of 3C-like protease cleavage sites by in vitro mutagenesis (1996), J. Virol., 70, 2605-2610.
[Liu 1999] Liu, B.L.; Viljoen, G.J.; Clarke, I.N.; Lambden, P.R. Identification of further proteolytic cleavage sites in the Southampton calicivirus polyprotein by expression of the viral protease in Escherichia coli (1999), J. Gen. Virol., 80, 291-296.
[Kuyumcu-Martinez 2004] Kuyumcu-Martinez, M.; Belliot, G.; Sosnovtsev, S.V.; Chang, K.O.; Green, K.Y.; Lloyd, R.E. Calicivirus 3C-like proteinase inhibits cellular translation by cleavage of poly(A)-binding protein (2004), J. Virol., 78, 8172-8182.
[Nakamura 2005] Nakamura, K.; Someya, Y.; Kumasaka, T.; Ueno, G.; Yamamoto, M.; Sato, T.; Takeda, N.; Miyamura, T.; Tanaka, N. A norovirus protease structure provides insights into active and substrate binding site integrity (2005), J. Virol., 79, 13685-13693.
[Belliot 2005] Belliot, G.; Sosnovtsev, S.V.; Chang, K.O.; Babu, V.; Uche, U.; Arnold, J.J.; Cameron, C.E.; Green, K.Y. Norovirus proteinase-polymerase and polymerase are both active forms of RNA-dependent RNA polymerase (2005), J. Virol., 79, 2393-2403.
[Zeitler 2006] Zeitler, C.E.; Estes, M.K.; Venkataram Prasad, B.V. X-ray crystallographic structure of the Norwalk virus protease at 1.5-A resolution (2006), J. Virol., 80, 5050-5058.
[Asanaka 2006] Asanaka, M.; Atmar, R.L.; Ruvolo, V.; Crawford, S.E.; Neill, F.H.; Estes, M.K. Replication and packaging of Norwalk virus RNA in cultured mammalian cells (2006), Proc. Natl. Acad. Sci. USA, 19, 10327-32.
[Someya 2005] Someya, Y.; Takeda, N.; Miyamura, T. Characterization of the norovirus 3C-like protease (2005), Virus Res., 110, 91-97.
[Sosnovtsev 2006] Sosnovtsev, S.V.; Belliot, G.; Chang, K.O.; Prikhodko, V.G.; Thackray, L.B.; Wobus, C.E.; Karst, S.M.; Virgin, H.W.; Green, K.Y. Cleavage map and proteolytic processing of the murine norovirus nonstructural polyprotein in infected cells (2006), J. Virol., 80, 7816-7831.
[Oka 2007] Oka, T.; Yamamoto, M.; Yokoyama, M.; Ogawa, S.; Hansman, G.S.; Katayama, K.; Miyashita, K.; Takagi, H.; Tohya, Y.; Sato, H.; Takeda, N. Highly conserved configuration of catalytic amino acid residues among calicivirus-encoded proteases (2007), J. Virol., 81, 6798-6806.
[Lee 2009] Lee, C.C.; Kuo, C.J.; Ko, T.P.; Hsu, M.F.; Tsui, Y.C.; Chang, S.C.; Yang, S.; Chen, S.J.; Chen, H.C.; Hsu, M.C.; Shih, S.R.; Liang, P.H.; Wang, A.H. Structural basis of inhibition specificities of 3C and 3C-like proteases by zinc-coordinating and peptidomimetic Compounds (2009), J. Biol. Chem., 284, 7646-7655.
[Someya 2009] Someya, Y.; Takeda, N. Insights into the enzyme-substrate interaction in the norovirus 3C-like protease (2009), J. Biochem., 146, 509-521.
[Oka 2011] Oka, T.; Murakami, K.; Wakita, T.; Katayama, K. Comparative site-directed mutagenesis in the catalytic amino acid triad in Calicivirus proteases (2011), Microbiol. Immunol., 55, 108-114.
[Kim 2012] Kim, Y.; Lovell, S.; Tiew, K.C.; Mandadapu, S.R.; Alliston, K.R.; Battaile, K.P.; Groutas, W.C.; Chang, K.O. Broad-spectrum antivirals against 3C or 3C-like proteases of picornaviruses, noroviruses, and coronaviruses (2012), J. Virol., 86, 11754-11762.
[Yokoyama 2017] Yokoyama, M.; Oka, T.; Takagi, H.; Kojima, H.; Okabe, T.; Nagano, T.; Tohya, Y.; Sato, H. A proposal for a structural model of the feline calicivirus protease bound to the substrate peptide under physiological conditions (2017), Front. Microbiol., 8, 1383 .
[Kim 2015] Kim, Y.; Shivanna, V.; Narayanan, S.; Prior, A.M.; Weerasekara, S.; Hua, D.H.; Kankanamalage, A.C.; Groutas, W.C.; Chang, K.O. Broad-spectrum inhibitors against 3C-like proteases of feline coronaviruses and feline caliciviruses (2015), J. Virol., 89, 4942-4950 .
[Galasiti Kankanamalage 2019] Galasiti Kankanamalage, A.C.; Weerawarna, P.M.; Rathnayake, A.D.; Kim, Y.; Mehzabeen, N.; Battaile, K.P.; Lovell, S.; Chang, K.O.; Groutas, W.C. Putative structural rearrangements associated with the interaction of macrocyclic inhibitors with norovirus 3CL protease (2019), Proteins, 87, 579-587 .
[Wu 2016] Wu, H.; Zu, S.; Sun, X.; Liu, Y.; Tian, J.; Qu, L. N-Terminal domain of feline calicivirus (FCV) proteinase-polymerase contributes to the inhibition of host cell transcription (2016), Viruses, 8, E199 .